# ABCG4
Organism: Homo sapiens
Identifier: Q9H172
Protein name: ATP-binding cassette sub-family G member 4

Regulation collected from pathway and interaction resources:
- NR1H3 (Oxysterols receptor LXR-alpha) induces transcription of ABCG4 [ExTRI, TRRUST, DoRothEA confidence D; PMID 16141411, 16254209]
- NR1H2 (Oxysterols receptor LXR-beta) induces transcription of ABCG4 [TRRUST, DoRothEA confidence D; PMID 16141411]
- NR3C1 (Glucocorticoid receptor) induces transcription of ABCG4 [ExTRI, NTNU.Curated; PMID 16254209]

Intercellular roles and location: cell surface, extracellular, intracellular, plasma membrane, receptor, transmembrane, transporter